Possible Homo sapiens genes, matched automatically to the figure's text: CD99, CAV1, ROCK2, MMP9

Caption: Schematic representation of the mechanisms of action of CD99wt and CD99sh in tumor cells. The two isoforms exhibit opposite effects on cell migration, inhibiting or activating the Src signaling pathway [,,].
Paper: CD99: A Cell Surface Protein with an Oncojanus Role in Tumors. Maria Cristina Manara, et al. Genes (Basel). 2018 Mar;9(3):159. PMC5867880, Figure 3
Pathway figure: CD99wt and CD99sh in tumor cells
